mycotrienin I
Homo sapiens, Comparative Toxicogenomics Database, MeSH C036970

Interactions in context:
- mycotrienin I inhibits the reaction [TNF protein results in increased expression of and affects the localization of ICAM1 protein] (PMID 21448188)
